PAX6: innate immunity interactions
Curated in InnateDB. Organism: Homo sapiens.

PAX6 interacts with EGR1 (physical association; PAX6 dna). chromatin immunoprecipitation assay, lymphocyte, chronic myeloid leukemia cell line, PMID 20690147